mitogen-activated protein kinase 11
Class: enzyme
Family: p38 subfamily
Genes: human MAPK11; mouse Mapk11; rat Mapk11

Ligands:
- PH-797804 (inhibitor, inhibition; pKi 7.4; human; PMID 21620699)
- SB203580 (inhibitor, inhibition; pKi 7.0; human; PMID 9653550)
- TAK-715 (inhibitor, inhibition; pIC50 6.7; human; PMID 16162000)
- VX-702 (inhibitor, inhibition; pKd 7.8; human; PMID 19950901)
- compound 4e [PMID: 35546685] (inhibitor, inhibition; pIC50 9.7; human; PMID 35546685)
- doramapimod (inhibitor, inhibition; pIC50 8.1; human; PMID 22014550)
- neflamapimod (inhibitor, inhibition; pIC50 6.7; human; PMID 18183025)
- pamapimod (inhibitor, inhibition; pKd 6.9; human; PMID 21375264)
- pexmetinib (inhibitor, inhibition; pIC50 7.6; human; PMID 27287719)
- ralimetinib (inhibitor, inhibition; pIC50 9.0; human; PMID 37827156)
- talmapimod (inhibitor, inhibition; pIC50 7.0; human; PMID 20071169)